Cell Envelope Biosynthesis in Pseudomonas putida KT2440
Subsystem of iJN1463, a genome-scale metabolic model of Pseudomonas putida KT2440. It holds 13 reactions and 20 genes.

reaction | equation | compartment | EC | gene rule | PMID
Acyl-carrier protein synthase | Apoprotein + Coenzyme A => Acyl carrier protein + H+ + Adenosine 3',5'-bisphosphate | cytosol | 2.7.8.7 | PP_1183 | -
Myo-inositol 1-phosphatase | H2O + 1D-myo-Inositol 1-phosphate => Myo-Inositol + Phosphate | cytosol | 3.1.3.25 | suhB [PP_0838] | -
Phosphoglucosamine mutase | D-Glucosamine 1-phosphate <=> D-Glucosamine 6-phosphate | cytosol | 5.4.2.10 | glmM [PP_4716] or algC [PP_5288] | -
UDP-N-acetylglucosamine 2-epimerase | UDP-N-acetyl-D-glucosamine <=> UDP-N-acetyl-D-mannosamine | cytosol | 5.1.3.14 | rffE [PP_1811] | -
UDP-N-acetylglucosamine 1-carboxyvinyltransferase | Phosphoenolpyruvate + UDP-N-acetyl-D-glucosamine => Phosphate + UDP-N-acetyl-3-O-(1-carboxyvinyl)-D-glucosamine | cytosol | 2.5.1.7 | murA [PP_0964] | -
UDP-N-acetylenolpyruvoylglucosamine reductase | H+ + Nicotinamide adenine dinucleotide phosphate - reduced + UDP-N-acetyl-3-O-(1-carboxyvinyl)-D-glucosamine => Nicotinamide adenine dinucleotide phosphate + UDP-N-acetylmuramate | cytosol | 1.3.1.98 | murB [PP_1904] or glcD [PP_3745] | -
UDP-N-acetylmuramoyl-L-alanine synthetase | L-Alanine + ATP + UDP-N-acetylmuramate => ADP + H+ + Phosphate + UDP-N-acetylmuramoyl-L-alanine | cytosol | 6.3.2.8 | murC [PP_1338] or mpl [PP_0547] | -
UDP-N-acetylmuramoyl-L-alanyl-D-glutamate synthetase | ATP + D-Glutamate + UDP-N-acetylmuramoyl-L-alanine => ADP + H+ + Phosphate + UDP-N-acetylmuramoyl-L-alanyl-D-glutamate | cytosol | 6.3.2.9 | murD [PP_1335] | -
UDPglucose 4-epimerase | UDPglucose <=> UDPgalactose | cytosol | 5.1.3.2 | galE [PP_3129] or PP_0551 or wbpV [PP_1803] | -
Arabinose-5-phosphate isomerase | D-Ribulose 5-phosphate <=> D-Arabinose 5-phosphate | cytosol | 5.3.1.13 | kdsD [PP_0957] or PP_1806 | -
3-deoxy -D-manno-octulosonic -acid 8-phosphate synthase | D-Arabinose 5-phosphate + H2O + Phosphoenolpyruvate => 3-Deoxy-D-manno-octulosonate 8-phosphate + Phosphate | cytosol | 2.5.1.55 | kdsA-I [PP_1611] or kdsA-II [PP_1807] | -
3-deoxy-manno-octulosonate-8-phosphatase | H2O + 3-Deoxy-D-manno-octulosonate 8-phosphate => 3-Deoxy-D-manno-2-octulosonate + Phosphate | cytosol | 3.1.3.45 | kdsC [PP_0956] | -
3-deoxy-manno-octulosonate cytidylyltransferase | CTP + 3-Deoxy-D-manno-2-octulosonate => CMP-3-deoxy-D-manno-octulosonate + Diphosphate | cytosol | 2.7.7.38 | kdsB [PP_1902] | -

Genes: PP_1183, kdsB, kdsC, kdsA-I, kdsA-II, suhB, glmM, algC, rffE, murA, murD, murC, mpl, murB, glcD, galE, PP_0551, wbpV, kdsD, PP_1806